AP-1_II (AP-1 Subtype II: cJun:ATF2)
Signalling relations curated in SPIKE. Organism: Homo sapiens.

Complex with members: ATF2, JUN
Upstream: TCL1A inhibits (-) AP-1_II by physical interaction, acting on JUN [Pekarsky 2008, PMID 19064921]
Downstream: AP-1_II activates (+) SELE by transcription regulation [Min 1997, PMID 9317150]
Downstream: AP-1_II activates (+) IFNB1 by transcription regulation [Kawai 2006, PMID 16410796] [Honda 2006, PMID 16979567]